Ethylmaleimide
Mus musculus, Comparative Toxicogenomics Database, MeSH D005033

Ethylmaleimide results in increased acylation of protein:
- Cbr2 (PMID 18597497)

Ethylmaleimide results in decreased activity of protein:
- Chat (PMID 3437937)

Ethylmaleimide results in decreased uptake of protein:
- Trf (PMID 10865941)

Interactions in context:
- Ethylmaleimide inhibits the reaction [Lipopolysaccharides results in increased activity of CHUK protein] (PMID 10820281)
- Ethylmaleimide results in increased activity of [PAH protein binds to PAH protein binds to PAH protein binds to PAH protein] (PMID 19367645)
- Ethylmaleimide inhibits the reaction [CD 437 results in increased cleavage of SP1 protein] (PMID 9343396)

Effects on cell and tissue processes:
- Ethylmaleimide results in decreased response to organic substance, in Gastric Mucosa (PMID 32006539)
- [Ethylmaleimide results in decreased response to organic substance] results in decreased susceptibility to [lupeol binds to stearic acid], in Gastric Mucosa (PMID 32006539)
